Organism: Arabidopsis thaliana
Source: AraCyc PMN 17

Reaction steps:
1. 2 acetyl-CoA <=> acetoacetyl-CoA + coenzyme A (EC 2.3.1.16, 2.3.1.9)
   enzyme: acetoacetyl-CoA thiolase, encoded by AACT2 (AT5G48230); evidence: PMID 22332816. Note: AACT2 has acetoacetyl-CoA thiolase activity based on its ability to complement a yeast Δerg10 mutant and in vitro assays using recombinant protein [PMID 22332816]. Compared to its Arabidopsis ortholog, AACT1, it has a 6-fold higher catalytic efficiency in vitro (kcat of 503 +/- 26 vs. 87 +/- 5 min -1) [PMID 22332816]. In Arabidopsis, this enzyme likely plays a major role in providing the necessary acetoacetyl-CoA for the cytosolic mevalonate pathway for isoprenoid production. Consistent with this hypothesis RNAi plants with reduced levels of AACT2 have root phytosterol profiles that differ both qualitatively and quantitatively from wild type plants and accompanying phenotypic abornmalities such as decreased cell number, decreased cell size, increased sterility, and reduced seed yield [PMID 22332816]. In addition, aact2 mutants have defects in embryogenesis and male gamete formation. The transcript expression pattern of AACT2 correlates with many of the observed phenotypic defects as high levels of AACT2 promoter-driven GUS expression can be detected in root tips, top stems, young leaves, and anthers. Its protein levels also seem to be higher that that of AACT1 in most parts of the plant [PMID 22332816].
   enzyme: acetoacetyl-CoA thiolase, encoded by AACT1 (AT5G47720); evidence: PMID 22332816. Note: AACT1 has acetoacetyl-CoA thiolase activity based on its ability to complement a yeast Δerg10 mutant and in vitro assays using recombinant protein [PMID 22332816]. Compared to its Arabidopsis ortholog AACT2, it has a 6-fold lower catalytic efficiency in vitro (kcat of 87 +/- 5 vs. 503 +/- 26 min -1) [PMID 22332816]. In Arabidopsis, acetoacetyl-CoA thiolases plays a major role in providing the necessary acetoacetyl-CoA for the cytosolic mevalonate pathway for isoprenoid production. However, given its higher catalytic efficiency and higher level of protein expression throughout much of the plant, AACT2 appears to be the dominant enzyme in vivo. Consistent with this hypothesis RNAi plants with reduced levels of AACT2 have root phytosterol profiles that differ both qualitatively and quantitatively from wild type plants and accompanying phenotypic abornmalities such as decreased cell number, decreased cell size, increased sterility, and reduced seed yield [PMID 22332816]. In addition, aact2 mutants have defects in embryogenesis and male gamete formation. Meanwhile, aact1 mutant plants appear normal and have no obvious aberrant phenotypes. AACT1 promoter GUS experiments suggest that AACT1 expression is likely highest in the vascular system of various organs [PMID 22332816].
2. acetoacetyl-CoA + H2O + acetyl-CoA => H+ + coenzyme A + (S)-3-hydroxy-3-methylglutaryl-CoA (EC 2.3.3.10)
   enzyme: 3-hydroxy-3-methylglutaryl coenzyme A synthase, encoded by BAP1 (AT4G11820); evidence: PMID 8566777, 1685759, 8123686, 15233626. Note: The Arabidopsis thaliana BAP1 gene was heterologously expressed in the Saccharomyces cerevisiae erg11 (deficient in hydroxymethylglutaryl-CoA synthase (HMGS) activity) and erg10 (deficient in acetyl-CoA C-acetyltransferase (AACT) activity). The Arabidopsis gene was only able to complement the erg11 mutation and is therefore thought to only have HMGS activity [PMID 8566777], although it had been previously postulated that in plants both reactions were catalyzed by a single enzyme [PMID 8123686] [PMID 1685759]. The isolation and characterization of hydroxymethylglutaryl-CoA synthase from Brassica juncea demonstrates that the two consecutive steps are carried out by two independent proteins [PMID 15233626].
3. (S)-3-hydroxy-3-methylglutaryl-CoA => acetoacetate + acetyl-CoA (EC 4.1.3.4)
   enzyme: hydroxymethylglutaryl-CoA lyase, encoded by AT2G26800
4. acetoacetate + H+ => acetone + CO2 (EC 4.1.1.4)
   no enzyme is linked to this step in the database
5. acetoacetate + NADH + H+ <=> (R)-3-hydroxybutanoate + NAD+ (EC 1.1.1.30)
   enzyme: 3-hydroxybutyrate dehydrogenase, encoded by AT3G55290
   follows step 3

Genes (5): ACAT2, AACT1, HMGS, AT2G26800, AT3G55290

This is the pathway ketogenesis

Identifier: PWY66-367
Pathway class: Generation of Precursor Metabolite and Energy
References: PMID 14769483, 17371050, 10031425, 8027038, 18668440, 20491249, 9727714, 12364542, 1196305

Summary:
Ketone bodies are carbonyl compounds produced as water-soluble byproducts when fatty acids are broken down for energy in the liver (ketogenesis). There are only three endogenous ketone bodies: acetoacetate, (R)-3-hydroxybutanoate, and acetone. Ketogenesis occurs primarily in the mitochondrial matrix of liver cells and is important for providing metabolic fuel for peripheral tissues, especially cardiac muscle and skeletal muscle under exertion. The brain normally uses only glucose as its energy source, but during starvation or glucose dysregulation ketone bodies serve as its primary fuel as fatty-acids can not pass the blood-brain barrier. Ketogenesis is the last step of lipid energy metabolism, a superpathway linking dietary lipids and adipose triglycerides to the TCA cycle and the respiratory chain. This pathway has three highly regulated control points, adipocyte lipolysis, mitochondrial fatty acid entry, and HMGCoA synthase [PMID 14769483] Acetoacetate is formed in three reactions: condensation of two molecules of acetyl-CoA by acetyl-CoA tranferase working in the reverse direction from its function as the final step in beta oxidation [PMID 17371050]; condensation of acetoacetyl-CoA with a third acetyl-CoA by HMG-CoA synthase [PMID 10031425]; and degradation of HMG-CoA to acetoacetate by HMG-CoA lyase [PMID 8027038]. Acetoacetate, a β-keto acid, undergoes spontaneous decarboxylation to acetone. The liver releases acetoacetate and D-3-hydroxybutyrate from mitochondria, via monocarboxylate transporter 1, into the bloodstream for distribution to peripheral tissues and brain where ketone body utilization occurs [PMID 18668440]. In a potentially life-threatening complication of diabetes mellitus (ketoacidosis) accumulation of these acids can lower blood pH beyond the normal buffering capacity and reduces the ability of hemoglobin to bind oxygen [PMID 20491249]. Also when acetoacetate is produced faster than it can be metabolized, a buildup of acetone results, giving the breath of diabetics with poorly controlled glucose levels a characteristic sweet smell [PMID 9727714]. Under normal conditions the acetyl-CoA starting material for ketogenesis is generated by beta-oxidation of fatty acids derived from triacylglycerols (TAG) which are metabolized in adipose tissue under the control of hormone-sensitive lipase [PMID 12364542]. This is balanced with gluconeogenesis I, by directing oxaloacetate out of mitochondria to the cytosol so that acetyl-CoA flux is shifted away from the TCA cycle variation III (eukaryotic), which requires oxaloacetate, and towards ketogenesis [PMID 1196305]. During starvation when TAG stores are reduced, certain amino acids can enter the ketogenesis pathway at different points; L-isoleucine (at acetyl-CoA), L-phenylalanine and L-tyrosine (at acetoacetyl-CoA), L-leucine (at HMG-CoA) and L-lysine and L-tryptophan (at acetoacetate).
